Possible Homo sapiens genes, matched automatically to the figure's text: MAPK1, MAPK3, MAPK11, MAPK12, MAPK13, MAPK14, MAPK8, MAPK9, MAPK10, CRK, AIMP2, GRAP2, AHSA1, POLDIP2, MAP2K4

Caption: miR-338-3p was transferred by exosomes to NSCLC cells to inhibit CHL1 expression by inactivating MAPK signaling pathway to regulate the tumor cells metastasis.
Paper: Exosomal miR-338-3p suppresses non-small-cell lung cancer cells metastasis by inhibiting CHL1 through the MAPK signaling pathway. Wen Tian, et al. Cell Death Dis. 2021 Nov;12(11):1030. PMC8557210, F8
Pathway figure: Exosomal miR-338-3p suppresses non-small-cell lung cancer cells metastasis by inhibiting CHL1 through the MAPK signaling pathway
